Gabbr2 (MGI:MGI:2386030)
GO-CAM causal activity model. Organism: Mus musculus.

Annotated activities:
- Gabbr2 has protein binding; input Atf4 [physical interaction: PMID 15013631]
Other statements:
- Gabbr2 (located in cytoplasm) [direct assay: PMID 15013631]
- Gabbr2 (located in neuron projection) [direct assay: PMID 15013631]